GPCR_CRC (part 2 of 2)
Organism: Homo sapiens
SIGNOR pathway: SIGNOR-GPCR_CRC

Causal relations, from stimulus to outcome:
1. PTGER2 (Prostaglandin E2 receptor EP2 subtype) [receptor] up-regulates GNAS by binding.
  Evidence (PMID 16293724; Homo sapiens): Pge2 receptors are coupled to the g protein gs, which causes accumulation of cyclic adenosine monophosphate (camp) and activates protein kinase a (pka), we confirmed that pge2 treatment or transfection of cells with the active catalytic subunit of pka also stimulated the activity of a camp-responsive-elementdriven reporter gene (cre-luc).
2. PTGER2 [receptor] up-regulates EGFR [receptor] (indirect).
  Evidence (PMID 17251915; Homo sapiens, colonic cancer cell): Ep2 can also promote the transactivation of epidermal growth factor receptor (egfr) expressed in colon cancer cells through src, which activates the proteolytic release of the egfr ligands amphiregulin (ar) and transforming growth factor-alfa (tgfalfa).
3. GNAI3 (Guanine nucleotide-binding protein G(i) subunit alpha-3) down-regulates the activity of Adenylate_cyclase (protein family) by binding.
  Evidence (PMID 19703466; Homo sapiens): Adenylate cyclase is regulated by stimulatory hormones through Gs(alpha s beta gamma) and inhibitory hormones through Gi(alpha i beta gamma)
4. AKT1 (RAC-alpha serine/threonine-protein kinase) up-regulates Proliferation (phenotype) (indirect).
  Evidence (PMID 24743741; Homo sapiens): Activation of PDGFRα stimulates proliferation of PDGFRα(+) cells through PI3K-Akt and MEK2-MAPK signaling pathways, and aberrant accumulation of PDGFRα(+) cells was conspicuous in muscles of patients with both genetic and non-genetic muscle diseases.
5. AKT1 up-regulates CTNNB1 by phosphorylation at Ser552 (QDTQRRTsMGGTQQQ).
  Evidence (PMID 17287208; Homo sapiens): Phosphorylation of beta-catenin by akt promotes beta-catenin transcriptional activity we have demonstrated that akt phosphorylates beta-catenin at ser552 in vitro and in vivo.
6. AKT1 up-regulates the activity of CREB1 [nuclear factor] by phosphorylation at Ser119 (EILSRRPsYRKILND).
  Evidence (PMID 9829964; Homo sapiens, HEK-293 cell): When overexpressed in serum-stimulated cells, Akt/PKB potently induced Ser-133 phosphorylation of CREB and promoted recruitment of CBP. Correspondingly, Akt/PKB stimulated target gene expression via CREB in a phospho(Ser-133)-dependent manner.
7. GNAQ (Guanine nucleotide-binding protein G(q) subunit alpha) up-regulates PLCB1 by binding.
  Evidence (PMID 8245028; Homo sapiens): The beta- but not the gamma- and delta-type isozymes of inositol phospholipid-specific phospholipase c (plc) are activated by g protein alpha q and beta gamma subunits.
8. GNAS (Guanine nucleotide-binding protein G(s) subunit alpha isoforms short) up-regulates the activity of Adenylate_cyclase (protein family) by binding.
  Evidence (PMID 17652154; Homo sapiens): Because adenylyl cyclases are directly activated by G(s)alpha and the carboxyl termini of the various Galpha proteins determine their receptor coupling specificity, we proposed a set of chimeric G(s)alpha where the COOH-terminal five amino acids are replaced by those of other Galpha proteins and used these to dissect the potential Galpha linked to a given GPCR
9. GNAI1 (Guanine nucleotide-binding protein G(i) subunit alpha-1) down-regulates the activity of Adenylate_cyclase (protein family) by binding.
  Evidence (PMID 15922020; Homo sapiens): Activation of receptors coupled to inhibitory G proteins (Galpha i/o) has opposing consequences for cyclic AMP accumulation and the activity of cyclic AMP-dependent protein kinase, depending on the duration of stimulation. Acute activation inhibits the activity of adenylate cyclase, thereby attenuating cyclic AMP accumulation; in contrast, persistent activation of Galpha i/o-coupled receptors produces a paradoxical enhancement of adenylate cyclase activity, thus increasing cyclic AMP accumulation when the action of the inhibitory receptor is terminated.
10. SMAD3 (SMAD family member 3) represses the expression of BCL2 by transcriptional regulation (indirect).
  Evidence (PMID 16766264; Homo sapiens): This protection is conferred by Smad3's ability to promote apoptosis by repressing Bcl-2 transcription in vivo through a GC-rich element in the Bcl-2 promoter.
11. SMAD3 represses the expression of MYC [nuclear factor] by transcriptional regulation.
  Evidence (PMID 14993291; Homo sapiens): Smad3 is required for both tgf-beta-induced repression of c-myc and subsequent growth arrest in keratinocytes
  Evidence (PMID 11689553; Homo sapiens): Down-regulation of c-Myc is a critical event for growth inhibition induced by transforming growth factor-β (TGF-β) and is frequently impaired in cancer cells. We determined a Smad-responsive element in the c-mycpromoter.
12. SMAD3 up-regulates the activity of LEF1 [nuclear factor] (indirect).
  Evidence (PMID 10890911; Homo sapiens, Hep-G2 cell): Coexpression of smad2 and smad4, smad3 alone, or smad3 and smad4 resulted in strong enhancement of lef1-dependent transcriptional activity
13. SMAD3 up-regulates the activity of SMAD4 by binding.
  Evidence (PMID 9843571; Homo sapiens): TGF-² treatment initiates a kinase cascade that results in the phosphorylation of Smad3, followed by its heteromerization with Smad4 and subsequent translocation into the nucleus.
14. SOS1 (Son of sevenless homolog 1) up-regulates KRAS as a guanine nucleotide exchange factor.
  Evidence (PMID 25624485; Homo sapiens; Ras proteins bind GDP/GTP and possess intrinsic GTPase activity.): Because the KRAS-GDP to KRAS-GTP transition catalyzed by the GEF, son of sevenless 1 (SOS1), represents the rate-limiting step for nucleotide exchange, disrupting the activating SOS1/KRAS protein interaction has also been the focus of drug development efforts
15. IRS2 (Insulin receptor substrate 2) up-regulates the activity of PIK3CA by binding.
  Evidence (PMID 22810696; Homo sapiens): These results strongly suggest that the IGF2–IGF1R–IRS2 axis signals to PI3K in CRC and imply that therapeutic targeting of the pathway could act to block PI3K activity in this subset of patients.
16. GSK3B/Axin/APC (complex: AXIN1, APC, GSK3B) down-regulates CTNNB1 by binding.
  Evidence (PMID 9482734; Chlorocebus aethiops, COS-7 cell): Axin, a negative regulator of the Wnt signaling pathway, forms a complex with GSK-3beta and beta-catenin and promotes GSK-3beta-dependent phosphorylation of beta-catenin
  Evidence (PMID 22083140; Homo sapiens): The role of apc is less clear, but it clearly binds to both b-catenin and axin, and could shuttle b-catenin from the plasma membrane and nucleus to the cytoplasmic axin complex.
17. GSK3B/Axin/APC (complex) down-regulates the activity of CTNNB1 by phosphorylation at Ser37 (YLDSGIHsGATTTAP), Ser33 (QQQSYLDsGIHSGAT), Thr41 (GIHSGATtTAPSLSG).
  Evidence (PMID 16293724; Homo sapiens, colonic cancer cell): This leads to the inactivation and release of glycogen synthase kinase 3beta from its complex with axin, thereby relieving the inhibitory phosphorylation of beta-catenin and activating its signaling pathway.
  Evidence (PMID 11955436; Homo sapiens): Wnt regulation of beta-catenin degradation is essential for development and carcinogenesis. beta-catenin degradation is initiated upon amino-terminal serine/threonine phosphorylation, which is believed to be performed by glycogen synthase kinase-3 (GSK-3) in complex with tumor suppressor proteins Axin and adnomatous polyposis coli (APC).
  Evidence (PMID 16293724; Homo sapiens, colonic cancer cell): Because phosphorylation of β-catenin by GSK-3β leads to its rapid ubiquitination and subsequent degradation in the proteosome, inactivation of GSK-3β is often a prerequisite for stimulating the accumulation, nuclear translocation, and functional activity of β-catenin
  Evidence (PMID 23151663; Homo sapiens): Beta-catenin phosphorylation in vivo is sequentially carried out by two distinct kinases, ckialfa and gsk-3. Ckialfa phosphorylation of s45 proceeds and is required for subsequent gsk-3 phosphorylation of t41, s37, and s33 one key substrate of gsk3 is the transcriptional co-activator beta catenin, whichis inactivated by gsk3 mediated phosphorylation and targeted for proteasomal degradation in unstimulated cells.
  Evidence (PMID 19303846; Homo sapiens, neuron, brain): GSK3β regulates β-catenin stability by phosphorylating serine and threonine residues (Ser33/37 and Thr41) important for targeting β-catenin for ubiquitin-dependent proteasomal degradation
18. ERK1/2 (protein family: MAPK3, MAPK1) up-regulates Survival (phenotype) (indirect).
  Evidence (PMID 15526160; Homo sapiens, mast cell): Numerous studies have implicated the critical importance of the Ras/Erk pathway in cell division and survival
  Evidence (PMID 11602185; Homo sapiens, monocyte, skeletal muscle): The GM-CSF promoted cell survival and proliferation correlated with MEK-1 dependent ERK1/2, Elk-1 and CREB phosphorylation and Egr-1, c-Fos expression as well as with increased STAT-5, AP-1, c-Myb and NF-kappaB DNA-binding.
19. ERK1/2 (protein family) down-regulates SOS1 by phosphorylation at Ser1193 (QPTSKAYsPRYSISD), Ser1178 (IMSKHLDsPPAIPPR).
  Evidence (PMID 20724475; Homo sapiens): ERK activation was sufficient for the SOS1 phosphorylation and resulting inhibition of EGF-induced Ras activation. This result also showed that SOS1 could be phosphorylated by ERK in the absence of association with EGFR at the plasma membrane, which is a phosphotyrosine-dependent process.
20. ERK1/2 (protein family) down-regulates the activity of SOS1 by phosphorylation at Ser1167 (ESAPAESsPSKIMSK), Ser1197 (KAYSPRYsISDRTSI), Ser1132 (TLPHGPRsASVSSIS).
  Evidence (PMID 8816480; Chlorocebus aethiops, COS cell): In this report, we describe the identification of five map kinase sites (s-1137, s-1167, s-1178, s-1193, and s-1197) on hsos1Replacing the MAP kinase phosphorylation sites with alanine residues results in an increase in the binding affinity of Grb2 to hSos1
  Evidence (PMID 20724475; Homo sapiens, lung, breast): ERK activation was sufficient for the SOS1 phosphorylation and resulting inhibition of EGF-induced Ras activation. This result also showed that SOS1 could be phosphorylated by ERK in the absence of association with EGFR at the plasma membrane, which is a phosphotyrosine-dependent process.
21. ERK1/2 (protein family) down-regulates BRAF by phosphorylation at Thr401 (STTGLSAtPPASLPG).
  Evidence (PMID 21135229; Homo sapiens): We show that b-raf is a calcineurin substrate;among calcineurin target residues on b-raf is t401, a site of negative feedback phosphorylation by erk1/2. Blocking calcineurin activity in _ cells prevents dephosphorylation of b-raf t401 and decreases b-raf and erk1/2 activities.
22. ERK1/2 (protein family) up-regulates Proliferation (phenotype) (indirect).
  Evidence (PMID 20219869; Mus musculus): Furthermore, stimulation of myoblasts with CCL2, CCL3, or CCL4 was sufficient to induce phosphorylation and activation of ERK1/2. This outcome may be functionally important because ERK1/2 activation is a component of the pathway through which many mitogenic growth factors can stimulate cell proliferation.
  Evidence (PMID 19819937; Homo sapiens): In addition to the JAK2–STAT5 pathway, the Ras GTPase–extracellular signal-regulated kinase (Ras–ERK) pathway has also been implicated in signaling of IL-5 and is important for IL-5-dependent cell survival, proliferation and differentiation of eosinophils.
  Evidence (PMID 24743741; Homo sapiens): Activation of PDGFRα stimulates proliferation of PDGFRα(+) cells through PI3K-Akt and MEK2-MAPK signaling pathways, and aberrant accumulation of PDGFRα(+) cells was conspicuous in muscles of patients with both genetic and non-genetic muscle diseases.
  Evidence (PMID 11602185; Homo sapiens, monocyte, skeletal muscle): The GM-CSF promoted cell survival and proliferation correlated with MEK-1 dependent ERK1/2, Elk-1 and CREB phosphorylation and Egr-1, c-Fos expression as well as with increased STAT-5, AP-1, c-Myb and NF-kappaB DNA-binding.
  Evidence (PMID 20219869; Homo sapiens, skeletal muscle): ERK1/2 activation is a component of the pathway through which many mitogenic growth factors can stimulate cell proliferation
23. ERK1/2 (protein family) stabilizes BCL2 by phosphorylation at Thr74 (ARTSPLQtPAAPGAA), Ser70 (RDPVARTsPLQTPAA), Ser87 (AAAGPALsPVPPVVH), Thr56 (FSSQPGHtPHPAASR).
  Evidence (PMID 10669763; Homo sapiens, HeLa cell): The results of this study reveal the following novel findings: destruction of the three putative MAP kinase sites at positions 56, 74, and 87 results in ubiquitination and subsequent degradation of the protein. Progressive inactivation of these MAP kinase sites revealed that Bcl-2 stability is mainly regulated by phosphorylation at Thr74 and Ser87, with Ser87 phosphorylation playing a predominant role. TNF-α or the MAP kinase-specific inhibitor PD98059 diminishes Ser87 phosphorylation of Bcl-2 in vivo, while activated ERK2 induces phosphorylation of Bcl-2 in vivo and in vitro.
  Evidence (PMID 10677502; Chlorocebus aethiops, COS cell): Erk1 and erk2 directly phosphorylate bcl2 exclusively at ser-70.
  Evidence (PMID 10669763; Homo sapiens): The results of this study reveal the following novel findings: destruction of the three putative MAP kinase sites at positions 56, 74, and 87 results in ubiquitination and subsequent degradation of the protein. Progressive inactivation of these MAP kinase sites revealed that Bcl-2 stability is mainly regulated by phosphorylation at Thr74 and Ser87.
24. ERK1/2 (protein family) stabilizes MYC [nuclear factor] by phosphorylation at Ser62 (LLPTPPLsPSRRSGL).
  Evidence (PMID 11018017; Rattus norvegicus, embryonic fibroblast): Phosphorylation of Ser 62 is required for Ras-induced stabilization of Myc, likely mediated through the action of ERK.
25. ERK1/2 (protein family) down-regulates the activity of MEK1/2 (protein family) by phosphorylation.
  Evidence (PMID 14993270; Chlorocebus aethiops, COS cell): We propose that activation of erk during adhesion creates a feedback system in which erk phosphorylates mek1 on t292, and this in turn blocks additional s298 phosphorylation in response to integrin signaling.
  Evidence (PMID 10567369; Homo sapiens, HEK-293 cell): An ERK2-binding site at the N terminus of MEK1 was reported to mediate their stable association. We examined the importance of this binding site in the feedback phosphorylation of mek1 on thr(292) and thr(386) by erk2
26. ERK1/2 (protein family) up-regulates SMAD4 by phosphorylation at Thr277 (GSRTAPYtPNLPHHQ).
  Evidence (PMID 12801888; Homo sapiens): Our results suggest that map kinase can phosphorylate thr276 of smad4 and that phosphorylation can lead to enhanced tgf-beta-induced nuclear accumulation and, as a consequence, enhanced transcriptional activity of smad4.
27. TP53 (Cellular tumor antigen p53) [nuclear factor] up-regulates Apoptosis (phenotype) (indirect).
  Evidence (PMID 24212651; Homo sapiens): P53 is a nuclear transcription factor with a pro-apoptotic function
28. TP53 [nuclear factor] down-regulates the activity of BCL2 by binding.
  Evidence (PMID 19007744; Homo sapiens; Cytosolic p53): Mechanistic insights into the mitochondrial function of wtp53 came when it was realized that mitochondrially translocated p53 interacts directly with members of the Bcl-2 family, which are central in governing the induction of mitochondrial outer membrane permeabilization. In response to stress, wtp53 interacts with and neutralizes the anti-apoptotic members Bcl-xL and Bcl-2. This interaction stimulates MOMP and subsequent apoptosis
29. TP53 [nuclear factor] down-regulates Proliferation (phenotype) (indirect).
  Evidence (PMID 7667317; Homo sapiens, fibroblast): P53 controls both the G2/M and the G1 cell cycle checkpoints and mediates reversible growth arrest in human fibroblasts
30. EGFR (Epidermal growth factor receptor) [receptor] up-regulates the activity of GRB2 by binding.
  Evidence (PMID 24697349; Homo sapiens): Adaptor protein Grb2 binds phosphotyrosines in the epidermal growth factor (EGF) receptor (EGFR) and thereby links receptor activation to intracellular signaling cascades.
31. KRAS (GTPase KRas) up-regulates PIK3CA by binding.
  Evidence (PMID 21779497; Homo sapiens): Grb2 binds and activates sos, which then activates ras, and this activates p110 independently of p85./it was also described that ras interacts with pi3k in a direct manner./lysine residue 227 is essential for the interaction of ras with pi3k phosphatidylinositol 3-kinase (pi3k) is one of the main effector pathways of ras, regulating cell growth, cell cycle entry, cell survival, cytoskeleton reorganization, and metabolism.
32. KRAS up-regulates the activity of BRAF by binding.
  Evidence (PMID 21779497; Homo sapiens): The raf family of proteins (raf-1, a-raf, and b-raf) is serine/threonine kinases that bind to the effector region of ras-gtp, thus inducing translocation of the protein to the plasma membrane. Once there, raf proteins are activated and phosphorylated by different protein kinases.
33. BCL2 (Apoptosis regulator Bcl-2) down-regulates Apoptosis (phenotype) (indirect).
  Evidence (PMID 1286168; Homo sapiens): Bcl-2 functions to inhibit apoptosis in a variety of in vitro and in vivo experiments, suggesting interference with a central mechanism of apoptosis
34. BRAF (Serine/threonine-protein kinase B-raf) up-regulates the quantity of TGFB1 [extracellular] by relocalization (indirect).
  Evidence (PMID 19861538; Homo sapiens): The BRAFV600E oncogene induces transforming growth factor beta secretion leading to sodium iodide symporter repression and increased malignancy in thyroid cancer. BRAF induces TGFβ secretion leading to NIS repression in a MEK-ERK–independent manner but cooperating with the MEK-ERK pathway to induce strong tumor invasion, two major traits acquired during PTC progression.
35. BRAF up-regulates the activity of MEK1/2 (protein family) by phosphorylation.
  Evidence (PMID 21900390; Homo sapiens): BRAFV600E has been shown to initiate thyroid follicular cell transformation. The BRAFV600E mutation disrupts the hydrophobic interaction, enabling the BRAF kinase to fold into a catalytically active formation, resulting in an almost 500-fold increase in kinase activity. Mutant BRAF can dimerize and activate MEK without Ras activation.
  Evidence (PMID 8131746; Mus musculus): Activation of mek family kinases requires phosphorylation of two conserved ser/thr residueserine residues 218 and 222 of human mek1 are the primary sites for phosphorylation by c-raf.
  Evidence (PMID 8413257; in vitro): Raf-1 phosphorylation of MEK activated it, as judged by its ability to stimulate the phosphorylation of myelin basic protein by glutathione S-transferase-ERK1.
36. BRAF up-regulates MEK1/2 (protein family) by phosphorylation.
  Evidence (PMID 8668348; Homo sapiens): We show that, consequently, b-raf interacts with mek-1 and mek-2 with a better affinity than does c-raf-1, thus strengthening the notion that b-raf is a stronger mek activator than c-raf-l.
37. CTNNB1 (Catenin beta-1) up-regulates Proliferation (phenotype) (indirect).
  Evidence (PMID 18697834; Homo sapiens): we showed that β-catenin, a key component of the canonical Wnt-signalling cascade, is present in quiescent satellite cells in the inactive form, but subsequently becomes activated following satellite-cell activation. This observation suggests that the proliferation initiated by the Wnt-signalling cascade does not have to rely on transcription of β-catenin, but rather on activation of this protein, which is already present within the quiescent satellite cells.
  Evidence (PMID 23645839; Homo sapiens): For example, prostaglandin E2 (PGE2), 1 of the major metabolites downstream of both COX-1 and COX-2, has been shown to activate β-catenin–dependent signaling in hematopoietic stem cells (HSCs) and promote HSC expansion
38. CTNNB1 up-regulates the activity of LEF1 [nuclear factor] by binding.
  Evidence (PMID 21078818; Homo sapiens): Phosphorylated lrp5/6 leads to inhibition of the so-called beta-catenin destruction complex (which includes axin, gsk3, dvl, ck1, and the tumor suppressor adenomatous polyposis coli), resulting in the stabilization and translocation of beta-catenin in the nucleus, where it activates target genes through binding to tcf/lef transcription factors.
  Evidence (PMID 15735151; Homo sapiens, T-lymphocyte): Activated dvl binds and inhibits the phosphorylation of beta catenin by gsk3beta/alfa, blocking beta catenin degradation), so that beta catenin accumulates and translocates to the nucleus, where it interacts with the t cell specific factor (tcf)/lymphoid enhancer binding factor 1 (lef-1) transcription factor and induces the transcription of target genes such as c-jun, c-myc, and cyclin d1
  Evidence (PMID 23151663; Homo sapiens): Upon wnt activation, cytoplasmic beta-catenin is stabilized and enters the nucleus, where it associates with transcription factors, notably tcf (t cell factor) and lef (lymphoid enhancer-binding factor), to regulate the transcription of target genes. Thus beta-catenin regulates gene expression by direct interaction with transcription factors such as lef-1, providing a molecular mechanism for the transmission of signals, from cell-adhesion components or wnt protein to the nucleus.
39. CTNNB1 increases the expression of MYC [nuclear factor] by transcriptional regulation (indirect).
  Evidence (PMID 16510874; Homo sapiens): Beta-cat promotes h3k4 trimethylation at the c-myc gene in vivo. H3k4 trimethylation in vivo requires prior ubiquitination of h2b, and we find that ubiquitin is necessary for transcription initiation on chromatin but not nonchromatin templates in vitro.Chromatin Immunoprecipitation experiments reveal that beta-cat recruits pygopus, bcl-9/legless, and mll/set1-type complexes to the c-myc enhancertogether with the negative wnt regulators, apc, and betatrcp.
40. CTNNB1 up-regulates the activity of Metastasis (phenotype) (indirect).
  Evidence (PMID 17420453; Mus musculus, mammary gland tumor cell line): Overexpression of ERp5 promotes both in vitro migration and invasion and in vivo metastasis of breast cancer cells.
41. SMAD4 (SMAD family member 4) represses the expression of MYC [nuclear factor] by transcriptional regulation.
  Evidence (PMID 11689553; Homo sapiens): Down-regulation of c-Myc is a critical event for growth inhibition induced by transforming growth factor-β (TGF-β) and is frequently impaired in cancer cells. We determined a Smad-responsive element in the c-mycpromoter.
42. SMAD4 up-regulates the activity of LEF1 [nuclear factor] (indirect).
  Evidence (PMID 10890911; Homo sapiens, Hep-G2 cell): Coexpression of smad2 and smad4, smad3 alone, or smad3 and smad4 resulted in strong enhancement of lef1-dependent transcriptional activity
43. PLCB1 (1-phosphatidylinositol 4,5-bisphosphate phosphodiesterase beta-1) up-regulates the quantity of 1,2-diacyl-sn-glycerol (small molecule) by chemical modification.
  Evidence (PMID 23880553; in vitro): Phospholipase C (PLC) enzymes convert phosphatidylinositol-4,5-bisphosphate into the second messengers diacylglycerol and inositol-1,4,5-triphosphate.
44. MEK1/2 (protein family: MAP2K2, MAP2K1) up-regulates ERK1/2 (protein family) by phosphorylation.
  Evidence (PMID 11971971; Homo sapiens): Mapk1 is phosphorylated by map2k1/mek1 and map2k2/mek2 on thr-185 and tyr-187 in response to external stimuli like insulin or ngf. Both phosphorylations are required for activity.
45. MEK1/2 (protein family) down-regulates MEK1/2 (protein family) (indirect).
  Evidence (PMID 18481201; Homo sapiens): Pd98059, a specific inhibitor of mek in addition, immunoblot and immunostaining analysis revealed that phosphorylation of erk was increased by treatment with sb203580;whereas pd98059 increased the phosphorylation of p38, which implies a seesaw-like balance between erk and p38 phosphorylation.
46. Adenylate_cyclase (protein family: ADCY6, ADCY3, ADCY9, ADCY5, ADCY8, ADCY7, ADCY2, ADCY1, ADCY4, ADCY10) up-regulates the quantity of 3',5'-cyclic AMP (small molecule) by chemical modification.
  Evidence (PMID 11376933; Homo sapiens): To date, ten different mammalian isoforms of adenylyl cyclase (AC) have been cloned and characterized. Each isoform has its own distinct tissue distribution and regulatory properties, providing possibilities for different cells to respond diversely to similar stimuli. The product of the enzymatic reaction catalyzed by ACs, cyclic AMP (cAMP) has been shown to play a crucial role for a variety of fundamental physiological cell functions ranging from cell growth and differentiation, to transcriptional regulation and apoptosis.
47. MYC (Myc proto-oncogene protein) [nuclear factor] up-regulates Proliferation (phenotype) (indirect).
  Evidence (PMID 21408055; Homo sapiens, skeletal muscle): We have demonstrated that following muscle damage, phosphorylated STAT3 (p-STAT3) in SCs increases early (within one hour), inducing downstream target genes (i.e. GP130 and SOCS3), which further regulate the increase in STAT3 production and response (as induced via IL-6), leading to increased cMyc expression, which drives cell proliferation
  Evidence (PMID 9552384; Homo sapiens): C-myc has emerged as one of the central regulators of mammalian cell proliferation.
48. CREB1 (Cyclic AMP-responsive element-binding protein 1) [nuclear factor] up-regulates Survival (phenotype) (indirect).
  Evidence (PMID 20660310; Homo sapiens): beta-catenin/CBP-driven transcription is critical for maintenance of an undifferentiated/proliferative state
49. CREB1 [nuclear factor] up-regulates Proliferation (phenotype) (indirect).
  Evidence (PMID 20660310; Mus musculus, lung): Beta-catenin/CBP-driven transcription is critical for maintenance of an undifferentiated/proliferative state
50. LEF1 (Lymphoid enhancer-binding factor 1) [nuclear factor] up-regulates Survival (phenotype) (indirect).
  Evidence (PMID 17081971; Homo sapiens): The interaction of beta-catenin with the N terminus of tcf/lef transiently converts it into an activator, translating the Wnt signal into the transient transcription of Tcf target genes. The Wnt pathway has distinct transcriptional outputs, which are determined by the identity of the responding cell, and range from cell proliferation and survival to the terminal differentiation of postmitotic cells.
51. LEF1 [nuclear factor] increases the expression of MYC [nuclear factor] by transcriptional regulation (indirect).
  Evidence (PMID 19653274; Homo sapiens): Expression of Lef-1 FL, but not the newly identified Lef-1 Deltaexon VI, induced the expression of the cell cycle regulating proteins c-myc and cyclin D1 in cooperation with beta-catenin and it enhanced cell proliferation
52. LEF1 [nuclear factor] up-regulates Proliferation (phenotype) (indirect).
  Evidence (PMID 17081971; Homo sapiens): The interaction of beta-catenin with the N terminus of tcf/lef transiently converts it into an activator, translating the Wnt signal into the transient transcription of Tcf target genes. The Wnt pathway has distinct transcriptional outputs, which are determined by the identity of the responding cell, and range from cell proliferation and survival to the terminal differentiation of postmitotic cells.
53. 3',5'-cyclic AMP (small molecule) up-regulates PRKACA by chemical activation.
  Evidence (PMID 16293724; Homo sapiens): Pge2 receptors are coupled to the G protein Gs, which causes accumulation of cyclic adenosine monophosphate (cAMP) and activates protein kinase a (PKA), we confirmed that PGE2 treatment or transfection of cells with the active catalytic subunit of PKA also stimulated the activity of a cAMP-responsive-element driven reporter gene (CRE-luc).
54. 1,2-diacyl-sn-glycerol (small molecule) up-regulates PRKCA by chemical activation.
  Evidence (PMID 18593525; Homo sapiens): The increases in the membrane levels of nacholeate itself and of dag induce a translocation and overexpression of protein kinase c (pkc) and subsequent reductions of cyclin d, cyclin-dependent kinases 4 and 6 (cdks 4 and 6), hypophosphorylation of the retinoblastoma protein, inhibition of e2f1 and knockdown of dihydrofolate reductase (dhfr) impairing dna synthesis.
55. PRKCA (Protein kinase C alpha type) down-regulates CTNNB1 by phosphorylation at Ser33 (QQQSYLDsGIHSGAT).
  Evidence (PMID 25058461; Homo sapiens): As shown in Fig. 1 B, PKCalpha readily phosphorylated Ser33 and Ser37 / Thr41 on full-length beta-catenin (beta-catenin 1 - 781) and CTD deletion mutant (beta-catenin 1-682). To examine the effect of the armadillo repeats 1-5 on PKCalpha mediated beta-catenin degradation, DNA constructs expressing beta-catenin 1 - 781 and beta-catenin deletion mutants (beta-catenin 1-422 and beta-catenin 1-138) were transfected into HEK293 cells, followed by treatment with increasing concentrations of A23187 and CGK062, which are known activators of PKCalpha.
56. PRKACA (cAMP-dependent protein kinase catalytic subunit alpha) up-regulates the activity of CTNNB1 by phosphorylation at Ser552 (QDTQRRTsMGGTQQQ).
  Evidence (PMID 16476742; Homo sapiens): In the present study, we have shown that (i) beta-catenin can be phosphorylated by protein kinase a (pka) in vitro and in intact cells at two novel sites, ser-552 and ser-675;(ii) phosphorylation by pka promotes the transcriptional activity (tcf/lef transactivation) of beta-catenin
57. PRKACA up-regulates the activity of CREB1 [nuclear factor] by phosphorylation.
  Evidence (PMID 21902831; Homo sapiens, skeletal muscle): Phosphorylation of CREB by PKA allows it to initiate the transcription of genes that contain a CRE element, two of which are PAX3 and MYF5.

Genes: ADCY1, ADCY10, ADCY2, ADCY3, ADCY4, ADCY5, ADCY6, ADCY7, ADCY8, ADCY9, AKT1, APC, ATM, AXIN1, BCL2, BRAF, CCK, CCKAR, CCKBR, CCL20, CCR6, CREB1, CTNNB1, CXCL1, CXCL12, CXCR2, CXCR4, DVL1, EGFR, ERBB2, FFAR2, FFAR3, FZD6, FZD7, GAST, GCG, GHRL, GHSR, GLP1R, GNA13, GNAI1, GNAI3, GNAQ, GNAS, GPR84, GRB2, GSK3B, IGF1R, IGF2, IRS2, KRAS, LEF1, LRP5, MAP2K1, MAP2K2, MAPK1, MAPK3, MYC, PIK3CA, PLCB1, PRKACA, PRKCA, PTEN, PTGER2, PTGES, SMAD3, SMAD4, SMO, SOS1, TGFB1, TGFBR1, TP53, WNT1, WNT3